Relations between molecules in a Homo sapiens pathway from PathBank.
Pathway Commons derived these pairs by rule from the database's reactions. Any PMIDs belong to those reactions, and may not test the pair.

- ALOX15 catalyses a step that precedes the step catalysed by GPX1 [PMID 1662607, 2217179, 2318885, 2377602, 2501828, 6816802 and 6 more].
- ALOX5 catalyses a step that precedes the step catalysed by GPX1 [PMID 3006030, 3118366, 3164719, 6816802, 8428933, 10549853 and 3 more]; LTA4H [PMID 1897988, 2995393, 3006030, 3118366, 3164719, 6322165 and 13 more].
- PLA2G4B catalyses a step that precedes the step catalysed by ALOX12, ALOX15, ALOX15B, ALOX5.
- PTGDS catalyses a step that precedes the step catalysed by AKR1C3 [PMID 8093029].
- PTGS1 catalyses a step that precedes the step catalysed by PTGES [PMID 1907252, 10922363, 11847219, 14511332]; PTGIS [PMID 1380156, 1907252, 2120373, 2491846, 4514999, 7947975 and 4 more]; PTGS2 [PMID 1380156, 4514999, 4521806, 4776443, 7947975, 9139685 and 9 more]; TBXAS1 [PMID 945611, 1380156, 1907252, 4514999, 7925341, 7947975 and 4 more].
- PTGS2 catalyses a step that precedes the step catalysed by PTGES [PMID 1907252, 10922363, 11847219, 14511332, 16373578]; PTGIS [PMID 1380156, 1907252, 2120373, 2491846, 4514999, 7947975 and 5 more]; PTGS1 [PMID 1380156, 4514999, 4521806, 4776443, 7947975, 9139685]; TBXAS1 [PMID 945611, 1380156, 4514999, 7925341, 7947975, 9139685 and 4 more].
- 5-HPETE is consumed under control of ALOX5, GPX1.
- Each of Lecithin, PC(14:0/20:4(5Z,8Z,11Z,14Z)), 1-myristoyl-sn-glycero-3-phosphocholine is consumed under control of PLA2G4B.
- 11,12-EET is consumed under control of EPHX2.
- dioxygen is consumed under control of CYP2U1, CYP4A11, CYP4F8.
- prostaglandin E2 is consumed under control of CBR1 [PMID 7005231, 18493841].
- prostaglandin H2 is consumed under control of PRXL2B [PMID 18006499, 20950588]; PTGDS [PMID 20667974]; PTGES [PMID 10922363, 12835322, 18682561]; PTGIS [PMID 15115769, 17641676]; TBXAS1 [PMID 7925341, 11297515, 11465543, 18264100].
- prostaglandin D2 is consumed under control of AKR1C3 [PMID 3862115, 15047184, 19010312, 19997560, 20036328].
- 15(S)-HPETE is consumed under control of CYP2C8; GPX1 [PMID 2501828].
- leukotriene B4 is consumed under control of CYP4F2 [PMID 9539102, 9799565].
- leukotriene A4 is consumed under control of LTA4H [PMID 2995393, 6490615]; LTC4S [PMID 7937884, 8052639].
- arachidonic acid is consumed under control of ALOX12B [PMID 30258081]; ALOX12 [PMID 17027136]; ALOX15B, CYP2E1, CYP2J2, CYP2U1, CYP4F8, PLA2G4B; ALOX15 [PMID 8305483, 23872364]; ALOX5 [PMID 18295198, 18951527, 30258081]; CYP2B6, CYP2C8 [PMID 12675279]; CYP4A11, CYP4F3 [PMID 30259074]; PTGS1 [PMID 9266823, 10718109, 12538810, 12545150, 16141368, 20933508]; PTGS2 [PMID 8621535, 9266823, 10718109, 12538810, 18297109, 21857970 and 1 more].
- glutathione is consumed under control of GPX1 [PMID 10833429, 10919671, 12398934, 12829378, 23152058, 25047527]; LTC4S.
- leukotriene C4 is consumed under control of GGT1 [PMID 6122208, 21447318].
- prostaglandin G2 is consumed under control of PTGS1, PTGS2 [PMID 1380156, 4514999, 7947975, 9139685].
- Each of 11H-14,15-EETA, 15H-11,12-EETA is consumed under control of CYP2C8.
- Each of 14,15-EET, 5,6-EET, 8,9-EET is consumed under control of EPHX2 [PMID 12468260, 15096040].
- 5-HPETE is used to produce 5(S)-HETE, glutathione disulfide, leukotriene A4.
- Each of Lecithin, PC(14:0/20:4(5Z,8Z,11Z,14Z)) is used to produce 1-myristoyl-sn-glycero-3-phosphocholine, arachidonic acid.
- 11,12-EET is used to produce (5Z,8Z,14Z)-11,12-dihydroxyicosatrienoic acid.
- dioxygen is used to produce 20-HETE, water.
- prostaglandin E2 is used to produce prostaglandin F2alpha [PMID 7005231, 18493841]; prostaglandin A2 [PMID 2717650, 5903721].
- prostaglandin I2 is used to produce 6-oxoprostaglandin F1alpha [PMID 15115769].
- prostaglandin H2 is used to produce prostaglandin E2 [PMID 10922363, 12835322, 18682561]; prostaglandin I2 [PMID 15115769, 17641676]; prostaglandin F2alpha [PMID 10622721, 14979715, 16475787, 18006499, 20950588]; prostaglandin D2 [PMID 11672424, 12627223, 20667974]; thromboxane A2 [PMID 7925341, 11465543].
- prostaglandin D2 is used to produce prostaglandin J2 [PMID 11907120]; 11-epi-prostaglandin F2alpha [PMID 3862115, 15047184].
- 12(S)-HPETE is used to produce 12(S)-HETE [PMID 6816802, 8428933, 11115402]; 12-oxo-ETE.
- thromboxane A2 is used to produce thromboxane B2 [PMID 1059088, 11297515].
- 15(S)-HPETE is used to produce 15(S)-HETE [PMID 2501828]; 11H-14,15-EETA, 15H-11,12-EETA, 5,6-Ep-15S-HETE, glutathione disulfide.
- 20-hydroxy-leukotriene B4 is used to produce 20-hydroxy-20-oxoleukotriene B4.
- leukotriene B4 is used to produce 20-hydroxy-leukotriene B4 [PMID 9539102, 9799565]; 12-dehydro-leukotriene B4 [PMID 8394361, 8576264, 9461497].
- leukotriene A4 is used to produce leukotriene B4 [PMID 2995393, 6490615]; leukotriene C4 [PMID 7937884, 8052639].
- arachidonic acid is used to produce 11,12-EET, 12(R)-HPETE, 12(S)-HPETE, 14,15-EET, 15(S)-HPETE, 16(R)-HETE, 19(S)-HETE, 20-HETE, 5,6-EET, 5-HPETE, 8(S)-HPETE, 8,9-EET, 8beta-prostane, Lecithin, PC(14:0/20:4(5Z,8Z,11Z,14Z)), prostaglandin G2, water.
- glutathione is used to produce 15(S)-HETE, 5(S)-HETE, glutathione disulfide, leukotriene C4.
- leukotriene C4 is used to produce L-glutamic acid; leukotriene D4 [PMID 6122208, 21447318].
- prostaglandin J2 is used to produce 13,14-dihydro-Delta(12)-prostaglandin J2 [PMID 11907120].
- prostaglandin C2 is used to produce prostaglandin B2 [PMID 234423, 11301410].
- prostaglandin G2 is used to produce prostaglandin H2 [PMID 1380156, 4514999, 7947975, 9139685].
- prostaglandin A2 is used to produce prostaglandin C2 [PMID 234423, 11301410].
- 13,14-dihydro-Delta(12)-prostaglandin J2 is used to produce 15-deoxy-Delta(12,14)-prostaglandin J2 [PMID 11907120].
- 6-oxoprostaglandin F1alpha is used to produce 6-oxoprostaglandin E1.
- 5(S)-HETE is used to produce 5-oxo-ETE [PMID 1326548].
- thromboxane B2 is used to produce 11-dehydro-thromboxane B2 [PMID 3461463, 3823488, 8200461].
- 8beta-prostane is used to produce 2,3-dinor-8-epi-prostaglandin F1alpha, 2,3-dinor-8-epi-prostaglandin F2alpha.
- 11H-14,15-EETA is used to produce 11,14,15-trihydroxy-(5Z,8Z,12E)-icosatrienoic acid.
- 12(R)-HPETE is used to produce 12(R)-HETE [PMID 6816802, 8428933, 11115402].
- 14,15-EET is used to produce (5Z,8Z,11Z)-14,15-dihydroxyicosatrienoic acid [PMID 12468260, 15096040].
- 15H-11,12-EETA is used to produce 11,12,15-THETA.
- 5,6-EET is used to produce 5,6-DHET [PMID 12468260, 15096040].
- 8(S)-HPETE is used to produce 8(S)-HETE.
- 8,9-EET is used to produce (5Z,11Z,14Z)-8,9-dihydroxyicosatrienoic acid [PMID 12468260, 15096040].
- 5,6-Ep-15S-HETE is used to produce leukotriene A4.
- 1-myristoyl-sn-glycero-3-phosphocholine is used to produce Lecithin, PC(14:0/20:4(5Z,8Z,11Z,14Z)).
- AKR1C3 controls production of 11-epi-prostaglandin F2alpha [PMID 3862115, 15047184].
- ALOX12 controls production of 12(S)-HPETE [PMID 2217179, 2318885, 2377602, 8334154].
- ALOX12B controls production of 12(R)-HPETE [PMID 9618483].
- ALOX15 controls production of 15(S)-HPETE [PMID 1662607, 8334154, 11839751, 17662651, 18570379].
- ALOX15B controls production of 8(S)-HPETE.
- ALOX5 controls production of 5-HPETE; leukotriene A4 [PMID 3006030, 3118366, 3164719].
- CBR1 controls production of prostaglandin F2alpha [PMID 7005231, 18493841].
- CYP2B6 controls production of 11,12-EET [PMID 8651708]; 14,15-EET, 5,6-EET, 8,9-EET [PMID 8631948, 8651708, 8913342, 11451964].
- CYP2C8 controls production of 11,12,15-THETA, 11,14,15-trihydroxy-(5Z,8Z,12E)-icosatrienoic acid, 11H-14,15-EETA, 15H-11,12-EETA, 16(R)-HETE.
- Each of CYP2E1, CYP2J2 controls production of 19(S)-HETE.
- CYP2U1 controls production of 19(S)-HETE, water; 20-HETE [PMID 9618440, 12432928, 14660610, 15258110, 15611369].
- CYP4A11 controls production of water; 20-HETE [PMID 9618440, 12432928, 14660610, 15258110, 15611369, 30259074].
- CYP4F2 controls production of 20-hydroxy-leukotriene B4 [PMID 9539102, 9799565].
- CYP4F3 controls production of 20-HETE [PMID 30259074].
- CYP4F8 controls production of 20-HETE, water.
- EPHX2 controls production of (5Z,11Z,14Z)-8,9-dihydroxyicosatrienoic acid, (5Z,8Z,11Z)-14,15-dihydroxyicosatrienoic acid, (5Z,8Z,14Z)-11,12-dihydroxyicosatrienoic acid, 5,6-DHET [PMID 12468260, 15096040].
- GGT1 controls production of L-glutamic acid; leukotriene D4 [PMID 6122208, 21447318].
- GPX1 controls production of 15(S)-HETE [PMID 2501828]; glutathione disulfide; 5(S)-HETE [PMID 6816802, 8428933, 10549853, 11115402].
- LTA4H controls production of leukotriene B4 [PMID 2827578, 2995393, 6490615, 17371808, 20840853].
- LTC4S controls production of leukotriene C4 [PMID 7937884, 8052639, 10666225].
- PLA2G4B controls production of 1-myristoyl-sn-glycero-3-phosphocholine, Lecithin, PC(14:0/20:4(5Z,8Z,11Z,14Z)), arachidonic acid.
- PRXL2B controls production of prostaglandin F2alpha [PMID 18006499, 20950588].
- PTGDS controls production of prostaglandin D2 [PMID 20667974].
- PTGES controls production of prostaglandin E2 [PMID 10922363, 12835322, 17369862, 18682561, 19428335, 20042640].
- PTGIS controls production of prostaglandin I2 [PMID 15115769, 17641676].
- Each of PTGS1, PTGS2 controls production of prostaglandin H2 [PMID 1380156, 4514999, 7947975, 9139685]; prostaglandin G2 [PMID 4521806, 4776443].
- TBXAS1 controls production of thromboxane A2 [PMID 7925341, 11465543].
- Each of 5-HPETE, 15(S)-HPETE, leukotriene A4 reacts with glutathione.
- dioxygen reacts with arachidonic acid.
- arachidonic acid reacts with 1-myristoyl-sn-glycero-3-phosphocholine.

Genes (29): AKR1C3, ALOX12, ALOX12B, ALOX15, ALOX15B, ALOX5, CBR1, CYP2B6, CYP2C8, CYP2E1, CYP2J2, CYP2U1, CYP4A11, CYP4F2, CYP4F3, CYP4F8, EPHX2, GGT1, GPX1, LTA4H, LTC4S, PLA2G4B, PRXL2B, PTGDS, PTGES, PTGIS, PTGS1, PTGS2, TBXAS1
Small molecules (65): (5Z,11Z,14Z)-8,9-dihydroxyicosatrienoic acid; (5Z,8Z,11Z)-14,15-dihydroxyicosatrienoic acid; (5Z,8Z,14Z)-11,12-dihydroxyicosatrienoic acid; 1-myristoyl-sn-glycero-3-phosphocholine; 11,12,15-THETA; 11,12-EET; 11,14,15-trihydroxy-(5Z,8Z,12E)-icosatrienoic acid; 11-dehydro-thromboxane B2; 11-epi-prostaglandin F2alpha; 11H-14,15-EETA; 12(R)-HETE; 12(R)-HPETE; 12(S)-HETE; 12(S)-HPETE; 12-dehydro-leukotriene B4; 12-oxo-ETE; 13,14-dihydro-Delta(12)-prostaglandin J2; 14,15-EET; 15(S)-HETE; 15(S)-HPETE; 15-deoxy-Delta(12,14)-prostaglandin J2; 15H-11,12-EETA; 16(R)-HETE; 19(S)-HETE; 2,3-dinor-8-epi-prostaglandin F1alpha; 2,3-dinor-8-epi-prostaglandin F2alpha; 20-HETE; 20-hydroxy-20-oxoleukotriene B4; 20-hydroxy-leukotriene B4; 5(S)-HETE; 5,6-DHET; 5,6-EET; 5,6-Ep-15S-HETE; 5-HPETE; 5-oxo-ETE; 6-oxoprostaglandin E1; 6-oxoprostaglandin F1alpha; 8(S)-HETE; 8(S)-HPETE; 8,9-EET; 8beta-prostane; L-glutamic acid; Lecithin; PC(14:0/20:4(5Z,8Z,11Z,14Z)); arachidonic acid; dioxygen; glutathione; glutathione disulfide; leukotriene A4; leukotriene B4; leukotriene C4; leukotriene D4; prostaglandin A2; prostaglandin B2; prostaglandin C2; prostaglandin D2; prostaglandin E2; prostaglandin F2alpha; prostaglandin G2; prostaglandin H2; prostaglandin I2; prostaglandin J2; thromboxane A2; thromboxane B2; water

Pathway: Salsalate Action Pathway